MNXR163323: Dagpf204181tg

Reaction: Diacylglycerol(plasmodium,C20:4,C18:1) (MNXM1092785) [side 1] = Diacylglycerol(plasmodium,C20:4,C18:1) (MNXM1092785) [side 2]
Mass and charge balanced. Transport between compartments.
Compounds:
- Diacylglycerol(plasmodium,C20:4,C18:1) (MNXM1092785; biggM:dag_pf_20_4_18_1)

The same reaction in each source database:
- BiGG dag_pf_20_4_18_1tg (Dagpf204181tg): Diacylglycerol(plasmodium,C20:4,C18:1) [Golgi] = Diacylglycerol(plasmodium,C20:4,C18:1) [cytosol]
